HIF-mediated regulation of mitochondrial mass
Exploring the molecular interface between hypoxia-inducible factor signalling and mitochondria. Luke W. Thomas, et al. Cell Mol Life Sci. 2019;76(9):1759-1777. PMC6453877, Fig. 4

HIF-mediated regulation of mitochondrial mass. The HIF pathway reduces mitochondrial number in the cell by suppressing mitochondrial biogenesis and increasing mitochondrial degradation through mitophagy. Mitochondrial biogenesis is regulated by the PGC-1α pathway, which upregulates mitochondrial proteins required for expression of genes encoded by the mitochondrial genome, such as TFAM and POLRMT. This is achieved through HIF-dependent upregulation of two negative regulators of PGC-1α activity, namely MXI1, which inhibits C-MYC-directed PGC-1α expression, and DEC1, which inhibits PGC-1α transcription by binding to its promoter. HIF signalling also upregulates the expression of two related proteins expressed on the mitochondrial outer membrane, namely BNIP3 and NIX (BNIP3L). These proteins flag mitochondria for degradation by the autophagy pathway

Candidate Homo sapiens genes, from OCR of the figure and alias matching: POLRMT, TFAM, BNIP3, MXI1
